IMB-808
Type: synthetic organic

Targets:
- Liver X receptor-α [NR1H3] (agonist, partial agonist; pEC50 6.8; human; PMID 28087808)
- Liver X receptor-β [NR1H2] (agonist, partial agonist; pEC50 6.3; human; PMID 28087808)